An enzyme

This enzyme is Transferred to 3.6.3.14.
EC 3.6.1.34
Class: Hydrolases > Acting on acid anhydrides > In phosphorus-containing anhydrides

Comment
* Transferred entry: H+-transporting ATP synthase. Now EC 3.6.3.14, H+-transporting two-sector ATPase

History
* EC 3.6.1.34 created 1984, deleted 2000
